# small integral membrane protein 1
KEGG ortholog K28709
Symbol: SMIM1

## Genes in model organisms
- Homo sapiens (human): SMIM1
- Rattus norvegicus (rat): Smim1
